Caption: Local referral-to-treatment pathway for those experiencing First Episode Psychosis based on National Health Service (NHS) England guidelines. ABIT, Access and Assessment and Brief Intervention; CPA, Care Programme Approach; EIP, Early Intervention in Psychosis; GP, general practitioner; HTT, home treatment team; NELFT, North-East London NHS Foundation Trust; TeamCCO, care co-ordinator.
Paper: Improving access to Early Intervention in Psychosis (EIP): the 2-week wait for cancer comes to psychosis. Kirit Singh, et al. BMJ Open Qual. 2018;7(3):e000190. PMC6109946, F1
Pathway figure: Improving access to Early Intervention in Psychosis (EIP): the 2-week wait for cancer comes to psychosis
